Type: protein
Organism: Homo sapiens

Curated causal relations that act on it:
- HIC1 (Hypermethylated in cancer 1 protein) represses the expression of [this protein] by transcriptional regulation (indirect).
  Evidence (PMID 20154726; Homo sapiens): we show that HIC1 is a direct transcriptional repressor of the gene encoding [this protein], a cell surface ligand implicated in the pathogenesis of epithelial cancers.

Regulated entity: EFNA1
Identifier: P20827
Protein name: Ephrin-A1